MALL (mal, T-cell differentiation protein-like)
Signalling relations curated in SPIKE. Organism: Homo sapiens.

- Interacts with: CREB3 (Y2H) [PMID 16189514, 17145710]